# CYP2A13
Class: enzyme
Family: CYP2 family: drug metabolising subset
Genes: human CYP2A13

Ligands:
kaempferol (inhibitor, inhibition; pKi 6.9; human; PMID 31578905)